MNXR197568: anthocyanidin reductase [(2R,3R)-flavan-3-ol-forming]

Reaction: (-)-epicatechin (MNXM1371117) + 2 NADPH (MNXM738702) = cyanidin (MNXM1372542) + 2 NADP(+) (MNXM5)
Not balanced or not checked.
EC numbers: 1.3.1.77 (anthocyanidin reductase [(2R,3R)-flavan-3-ol-forming])

The same reaction in each source database:
- SABIO-RK 6118: 2 NADP+ + Cyanidin = H+ + 2 NADPH + (-)-Epicatechin
